Organism: Homo sapiens

Ligands in cell-cell communication lists:
1. IL1R2 (Interleukin-1 receptor type 2): listed by Cellinker (via LIANA)

Receptor: TNFSF13B
Protein name: Tumor necrosis factor ligand superfamily member 13B